Text mining of the figure suggests these Homo sapiens genes: NFATC1, TRAF6, 100187907

Caption: RANKL/RANK/OPG is the most important signaling pathway regulating osteoclasts formation. The interaction between RANK and RANKL (which can exacerbate this effect in the presence of M-CSF) promotes the recruitment of the TRAF family bridging proteins, one of which TRAF6 contributes to OC formation and activation of the NF-κB signaling pathway, leading to the transcription of genes involved in OC formation and OC production. OPG is a decoy receptor that binds RANKL and can block the binding and activation of RANK and RANKL, reducing OC production. TNF-α/NF-κB is an inflammatory signaling pathway. In the presence of TNF-α, NF-κB pathway is activated, OC production is increased, and the interaction between RANKL and RANK is enhanced, which results in activation of the downstream signaling pathways. In addition to the above-mentioned effects, TNF-α also synergizes with RANKL and directly promotes OC production. In the presence of RANKL and M-CSF, the expression of genes involved in OC formation leading to the development of mature OC.
Paper: Effect of Bifidobacterium on osteoclasts: TNF-α/NF-κB inflammatory signal pathway-mediated mechanism. Yue Wu, et al. Front Endocrinol (Lausanne). 2023;14:1109296. PMC10034056, F2
Pathway figure: Effect of Bifidobacterium on osteoclasts: TNFA/NFKB inflammatory signal pathway-mediated mechanism
